(+)-7-Isomethyljasmonate
KEGG compound C16318

[Properties]
- Formula: C13H20O3
- Exact mass: 224.1412
- Mol weight: 224.30

[Pathways]
- alpha-Linolenic acid metabolism (map00592)
- Biosynthesis of secondary metabolites (map01110)

[Classification]
- Lipids > FA  Fatty acyls > FA02 Octadecanoids > FA0202 Jasmonic acids

[Cross-references]
- PubChem: 47205626
- ChEBI: 25242
- LIPIDMAPS: LMFA02020016
- J-GLOBAL: J415.509B
